# Glutamate decarboxylase 1 (Brain, 67kDa) (gene GAD1, UniProt Q8IVA8, HMDBP09000, locus 2q31)

Organism: Homo sapiens
Type: enzyme
General function: Involved in carboxy-lyase activity
Domains: Pyridoxal_deC (PF00282)

## Associated metabolites
Pyridoxal 5'-phosphate

## Gene Ontology
Function: binding; catalytic activity; lyase activity; carbon-carbon lyase activity; carboxy-lyase activity; cofactor binding; pyridoxal phosphate binding
Process: metabolic process; cellular metabolic process; organic acid metabolic process; oxoacid metabolic process; carboxylic acid metabolic process

## References
PMID 15489334